all-cis-icosa-8,11,14-trienoic acid (Homo sapiens): relations recorded in Recon X
The pairs below are inferred automatically from reactions and complexes. Any citations are for those, not for the pair itself.

all-cis-icosa-8,11,14-trienoic acid is produced from adenosine 5'-monophosphate [PMID 15292367]; all-cis-icosa-8,11,14-trienoyl-CoA [PMID 15292367].
all-cis-icosa-8,11,14-trienoic acid is used to produce adenosine 5'-monophosphate [PMID 15292367]; all-cis-icosa-8,11,14-trienoyl-CoA [PMID 15292367].
all-cis-icosa-8,11,14-trienoic acid reacts with coenzyme A(4-) [PMID 15292367].